Tail-specific protease (prc, b1830, UniProt P23865)

Organism: Escherichia coli K-12 MG1655
EC: 3.4.21.102
General function: response to drug
Specific function: Involved in the cleavage of a C-terminal peptide of 11 residues from the precursor form of penicillin-binding protein 3 (PBP3). May be involved in protection of the bacterium from thermal and osmotic stresses.

Gene Ontology
Function: endopeptidase activity; outer membrane-bounded periplasmic space; plasma membrane; protein catabolic process; proteolysis; response to drug; serine-type peptidase activity